Swainston2016 - Reconstruction of human metabolic network (Recon 2.2) (BioModels MODEL1603150001): Reactions with no subsystem (part 2 of 7)
Organism: Homo sapiens
849 reactions and 174 genes.

reaction | equation | compartment | EC | gene rule | PMID
FOLOATPtc: folate transport by OATP | folic acid [extracellular space] + hydrogencarbonate [cytoplasm] ⇌ folic acid [cytoplasm] + hydrogencarbonate [extracellular space] | several | - | SLCO1A2 or SLCO1B1 | 9334206, 14576850, 21568705, 24653705
FOLABCCte: folate transport by ABCA11 | ATP(4-) [cytoplasm] + H2O [cytoplasm] + folic acid [cytoplasm] → H+ [cytoplasm] + ADP(3-) [cytoplasm] + phosphate [cytoplasm] + folic acid [extracellular space] | several | - | ABCC11 or ABCB4 or ABCC1 or ABCC2 or ABCC4 or ABCC5 or ABCG2 | 12852262, 15537867, 21182469, 21568705, 24653705
FOLOAT2tc: folate transport by OATS | folic acid [extracellular space] + sulfate [cytoplasm] ⇌ folic acid [cytoplasm] + sulfate [extracellular space] | several | - | SLC22A7 or SLC22A8 or SLC22A11 | 12852262, 11826280, 21568705, 24653705
2HATVACIDthc: uptake of 2-hydroxy-atorvastatin-acid into hepatocytes | 2-hydroxy-atorvastatin-acid / ortho-hydroxy-atorvastatin acid [extracellular space] + hydrogencarbonate [cytoplasm] ⇌ 2-hydroxy-atorvastatin-acid / ortho-hydroxy-atorvastatin acid [cytoplasm] + hydrogencarbonate [extracellular space] | several | - | SLCO1B1 or SLCO2B1 | 21942630, 25345908
2HATVLAChc: conversion of 2-hydroxy-atorvastatin-acid to its lactone form in hepatocytes | 2-hydroxy-atorvastatin-acid / ortho-hydroxy-atorvastatin acid + ATP(4-) → 2-hydroxy-atorvastatin-lactone / ortho-hydroxy-atorvastatin lactone + AMP(2-) + diphosphate(3-) | cytoplasm | - | - | 11038166, 11950779, 14531725, 25345908
2HATVACIDhc: conversion of 2-hydroxy-atorvastatin-lactone to its acid form in hepatocytes | 2-hydroxy-atorvastatin-lactone / ortho-hydroxy-atorvastatin lactone + H2O → 2-hydroxy-atorvastatin-acid / ortho-hydroxy-atorvastatin acid + H+ | cytoplasm | 3.1.1.2 | PON3 | 11038166, 11950779, 14531725, 25345908
2HATVACIDteb: efflux of 2-hydroxy-atorvastatin-acid into bile | 2-hydroxy-atorvastatin-acid / ortho-hydroxy-atorvastatin acid [cytoplasm] + ATP(4-) [cytoplasm] + H2O [cytoplasm] → 2-hydroxy-atorvastatin-acid / ortho-hydroxy-atorvastatin acid [extracellular space] + ADP(3-) [cytoplasm] + H+ [cytoplasm] + phosphate [cytoplasm] | several | - | ABCB1 or ABCC2 | 16258024, 17470524, 25345908
2HATVACIDtep: efflux of 2-hydroxy-atorvastatin-acid into portal blood | 2-hydroxy-atorvastatin-acid / ortho-hydroxy-atorvastatin acid [cytoplasm] ⇌ 2-hydroxy-atorvastatin-acid / ortho-hydroxy-atorvastatin acid [extracellular space] | several | - | - | 12036392, 14531725, 18720283, 25345908, 9804052
2HATVACIDitr | 2-hydroxy-atorvastatin-acid / ortho-hydroxy-atorvastatin acid [endoplasmic reticulum] ⇌ 2-hydroxy-atorvastatin-acid / ortho-hydroxy-atorvastatin acid [cytoplasm] | several | - | - | 25345908
2HATVLACteb: efflux of 2-hydroxy-atorvastatin-lactone into bile | 2-hydroxy-atorvastatin-lactone / ortho-hydroxy-atorvastatin lactone [cytoplasm] + ATP(4-) [cytoplasm] + H2O [cytoplasm] → 2-hydroxy-atorvastatin-lactone / ortho-hydroxy-atorvastatin lactone [extracellular space] + ADP(3-) [cytoplasm] + H+ [cytoplasm] + phosphate [cytoplasm] | several | - | ABCB1 or ABCC2 | 16258024, 17470524, 25345908
2HATVLACtep: efflux of 2-hydroxy-atorvastatin-lactone into portal blood | 2-hydroxy-atorvastatin-lactone / ortho-hydroxy-atorvastatin lactone [cytoplasm] ⇌ 2-hydroxy-atorvastatin-lactone / ortho-hydroxy-atorvastatin lactone [extracellular space] | several | - | - | 12036392, 14531725, 18720283, 25345908, 9804052
2HATVLACthc: uptake of 2-hydroxy-atorvastatin-lactone into hepatocytes | 2-hydroxy-atorvastatin-lactone / ortho-hydroxy-atorvastatin lactone [extracellular space] + hydrogencarbonate [cytoplasm] ⇌ 2-hydroxy-atorvastatin-lactone / ortho-hydroxy-atorvastatin lactone [cytoplasm] + hydrogencarbonate [extracellular space] | several | - | SLCO1B1 or SLCO2B1 | 21942630, 25345908
35DHPVSthc: uptake of 3''-alpha-5''-beta-dihydroxy pravastatin by hepatocytes | 3'-alpha,5'beta-dihydroxy-pravastatin / 3'-alpha5'beta6'beta-trihydroxy pravastatin [extracellular space] + hydrogencarbonate [cytoplasm] ⇌ 3'-alpha,5'beta-dihydroxy-pravastatin / 3'-alpha5'beta6'beta-trihydroxy pravastatin [cytoplasm] + hydrogencarbonate [extracellular space] | several | - | SLCO1B1 or SLCO2B1 | 17177112, 25345908
35DHPVStep: 3''-alpha-5''-beta-dihydroxy pravastatin exit into portal blood | 3'-alpha,5'beta-dihydroxy-pravastatin / 3'-alpha5'beta6'beta-trihydroxy pravastatin [cytoplasm] ⇌ 3'-alpha,5'beta-dihydroxy-pravastatin / 3'-alpha5'beta6'beta-trihydroxy pravastatin [extracellular space] | several | - | - | 11192473, 25345908
35DHPVSitr | 3'-alpha,5'beta-dihydroxy-pravastatin / 3'-alpha5'beta6'beta-trihydroxy pravastatin [endoplasmic reticulum] ⇌ 3'-alpha,5'beta-dihydroxy-pravastatin / 3'-alpha5'beta6'beta-trihydroxy pravastatin [cytoplasm] | several | - | - | 25345908
3HPVSthc: uptake of 3''-hydroxy pravastatin by hepatocytes | 3'-S-hydroxy-pravastatin [extracellular space] + hydrogencarbonate [cytoplasm] ⇌ 3'-S-hydroxy-pravastatin [cytoplasm] + hydrogencarbonate [extracellular space] | several | - | SLCO1B1 or SLCO2B1 | 17177112, 25345908
3HPVSteb: efflux of 3''-S-hydroxy-pravastatin into bile | 3'-S-hydroxy-pravastatin [cytoplasm] + ATP(4-) [cytoplasm] + H2O [cytoplasm] → 3'-S-hydroxy-pravastatin [extracellular space] + ADP(3-) [cytoplasm] + H+ [cytoplasm] + phosphate [cytoplasm] | several | - | ABCB11 or ABCC2 or ABCG2 | 16714062, 17177112, 25345908
3HPVStep: 3''-hydroxy pravastatin exit into portal blood | 3'-S-hydroxy-pravastatin [cytoplasm] ⇌ 3'-S-hydroxy-pravastatin [extracellular space] | several | - | - | 11192473, 25345908
3HPVSitr | 3'-S-hydroxy-pravastatin [endoplasmic reticulum] ⇌ 3'-S-hydroxy-pravastatin [cytoplasm] | several | - | - | 25345908
3ISPVSthc: uptake of 3''-alpha-iso-pravastatin by hepatocytes | 3-alpha-iso-pravastatin [extracellular space] + hydrogencarbonate [cytoplasm] ⇌ 3-alpha-iso-pravastatin [cytoplasm] + hydrogencarbonate [extracellular space] | several | - | SLCO1B1 or SLCO2B1 | 17177112, 25345908
3ISPVSteb: efflux of 3-alpha-iso-pravastatin into bile | 3-alpha-iso-pravastatin [cytoplasm] + ATP(4-) [cytoplasm] + H2O [cytoplasm] → 3-alpha-iso-pravastatin [extracellular space] + ADP(3-) [cytoplasm] + H+ [cytoplasm] + phosphate [cytoplasm] | several | - | ABCB11 or ABCC2 or ABCG2 | 16714062, 17177112, 25345908
3ISPVStep: 3''-alpha-iso-pravastatin exit into portal blood | 3-alpha-iso-pravastatin [cytoplasm] ⇌ 3-alpha-iso-pravastatin [extracellular space] | several | - | - | 11192473, 25345908
3ISPVSitr | 3-alpha-iso-pravastatin [endoplasmic reticulum] ⇌ 3-alpha-iso-pravastatin [cytoplasm] | several | - | - | 25345908
4HATVACIDthc: uptake of 4-hydroxy-atorvastatin-acid into hepatocytes | 4-hydroxy-atorvastatin-acid / para-hydroxy-atorvastatin acid [extracellular space] + hydrogencarbonate [cytoplasm] ⇌ 4-hydroxy-atorvastatin-acid / para-hydroxy-atorvastatin acid [cytoplasm] + hydrogencarbonate [extracellular space] | several | - | SLCO1B1 or SLCO2B1 | 21942630, 25345908
4HATVACIDteb: efflux of 4-hydroxy-atorvastatin-acid into bile | 4-hydroxy-atorvastatin-acid / para-hydroxy-atorvastatin acid [cytoplasm] + ATP(4-) [cytoplasm] + H2O [cytoplasm] → 4-hydroxy-atorvastatin-acid / para-hydroxy-atorvastatin acid [extracellular space] + ADP(3-) [cytoplasm] + H+ [cytoplasm] + phosphate [cytoplasm] | several | - | ABCB1 or ABCC2 | 16258024, 17470524, 25345908
4HATVACIDtep: efflux of 4-hydroxy-atorvastatin-acid into portal blood | 4-hydroxy-atorvastatin-acid / para-hydroxy-atorvastatin acid [cytoplasm] ⇌ 4-hydroxy-atorvastatin-acid / para-hydroxy-atorvastatin acid [extracellular space] | several | - | - | 12036392, 14531725, 18720283, 25345908, 9804052
4HATVLAChc: conversion of 4-hydroxy-atorvastatin-lactone to its acid form in hepatocytes | 4-hydroxy-atorvastatin-acid / para-hydroxy-atorvastatin acid + ATP(4-) → 4-hydroxy-atorvastatin-lactone / para-hydroxy-atorvastatin lactone + AMP(2-) + diphosphate(3-) | cytoplasm | - | - | 11038166, 11950779, 14531725, 25345908
4HATVACIDhc: conversion of 4-hydroxy-atorvastatin-lactone to its acid form in hepatocytes | 4-hydroxy-atorvastatin-lactone / para-hydroxy-atorvastatin lactone + H2O → 4-hydroxy-atorvastatin-acid / para-hydroxy-atorvastatin acid + H+ | cytoplasm | 3.1.1.2 | PON3 | 11038166, 11950779, 14531725, 25345908
4HATVACIDitr | 4-hydroxy-atorvastatin-acid / para-hydroxy-atorvastatin acid [endoplasmic reticulum] ⇌ 4-hydroxy-atorvastatin-acid / para-hydroxy-atorvastatin acid [cytoplasm] | several | - | - | 25345908
4HATVLACteb: efflux of 4-hydroxy-atorvastatin-lactone into bile | 4-hydroxy-atorvastatin-lactone / para-hydroxy-atorvastatin lactone [cytoplasm] + ATP(4-) [cytoplasm] + H2O [cytoplasm] → 4-hydroxy-atorvastatin-lactone / para-hydroxy-atorvastatin lactone [extracellular space] + ADP(3-) [cytoplasm] + H+ [cytoplasm] + phosphate [cytoplasm] | several | - | ABCB1 or ABCC2 | 16258024, 17470524, 25345908
4HATVLACtep: efflux of 4-hydroxy-atorvastatin-lactone into portal blood | 4-hydroxy-atorvastatin-lactone / para-hydroxy-atorvastatin lactone [cytoplasm] ⇌ 4-hydroxy-atorvastatin-lactone / para-hydroxy-atorvastatin lactone [extracellular space] | several | - | - | 12036392, 14531725, 18720283, 25345908, 9804052
4HATVLACthc: uptake of 4-hydroxy-atorvastatin-lactone into hepatocytes | 4-hydroxy-atorvastatin-lactone / para-hydroxy-atorvastatin lactone [extracellular space] + hydrogencarbonate [cytoplasm] ⇌ 4-hydroxy-atorvastatin-lactone / para-hydroxy-atorvastatin lactone [cytoplasm] + hydrogencarbonate [extracellular space] | several | - | SLCO1B1 or SLCO2B1 | 21942630, 25345908
4HATVLACitr | 4-hydroxy-atorvastatin-lactone / para-hydroxy-atorvastatin lactone [endoplasmic reticulum] ⇌ 4-hydroxy-atorvastatin-lactone / para-hydroxy-atorvastatin lactone [cytoplasm] | several | - | - | 25345908
6EPVSthc: uptake of 6''-epi-pravastatin by hepatocytes | 6-epipravastatin [extracellular space] + hydrogencarbonate [cytoplasm] ⇌ 6-epipravastatin [cytoplasm] + hydrogencarbonate [extracellular space] | several | - | SLCO1B1 or SLCO2B1 | 17177112, 25345908
6EPSteb: efflux of 6-epipravastatin into bile | 6-epipravastatin [cytoplasm] + ATP(4-) [cytoplasm] + H2O [cytoplasm] → 6-epipravastatin [extracellular space] + ADP(3-) [cytoplasm] + H+ [cytoplasm] + phosphate [cytoplasm] | several | - | ABCB11 or ABCC2 or ABCG2 | 16714062, 17177112, 25345908
6EPVStep: 6''-epi-pravastatin exit into portal blood | 6-epipravastatin [cytoplasm] ⇌ 6-epipravastatin [extracellular space] | several | - | - | 11192473, 25345908
ATVACIDOATPtu: uptake of atorvastatin by enterocytes | atorvastatin-acid [extracellular space] + hydrogencarbonate [cytoplasm] ⇌ atorvastatin-acid [cytoplasm] + hydrogencarbonate [extracellular space] | several | - | SLCO2B1 | 21710988, 25345908
ATVACIDMCTtu: uptake of atorvastatin by enterocytes by MCT1 | atorvastatin-acid [extracellular space] + H+ [extracellular space] ⇌ atorvastatin-acid [cytoplasm] + H+ [cytoplasm] | several | - | SLC16A1 | 10751037, 14695265, 25345908, 9639576
ATVACIDtdu: passive diffusion of atorvastatin into enterocytes | atorvastatin-acid [extracellular space] ⇌ atorvastatin-acid [cytoplasm] | several | - | - | 14531725, 21710988, 25345908
ATVACIDtu: efflux of atorvastatin acid by P-gp from the enterocytes into lumen | ATP(4-) [cytoplasm] + atorvastatin-acid [cytoplasm] + H2O [cytoplasm] → ADP(3-) [cytoplasm] + atorvastatin-acid [extracellular space] + H+ [cytoplasm] + phosphate [cytoplasm] | several | 3.6.3.44 | ABCB1 | 10751037, 15616150, 25345908
ATVLAChc: lactonization of atorvastatin in hepatocytes | ATP(4-) + atorvastatin-acid → AMP(2-) + atorvastatin-lactone + diphosphate(3-) | cytoplasm | - | - | 11038166, 11950779, 14531725, 25345908
ATVACIDhc: conversion of lactone to acid form of atorvastatin in hepatocytes | atorvastatin-lactone + H2O → atorvastatin-acid + H+ | cytoplasm | 3.1.1.2 | PON3 | 11038166, 11950779, 14531725, 25345908
ATVACIDitr | atorvastatin-acid [cytoplasm] ⇌ atorvastatin-acid [endoplasmic reticulum] | several | - | - | 25345908
2HATVACIDOXDhc: oxidation of atorvastatin acid to 2-hydroxy-atorvastatin-acid in hepatocytes | atorvastatin-acid + H+ + NADPH(4-) + dioxygen → 2-hydroxy-atorvastatin-acid / ortho-hydroxy-atorvastatin acid + H2O + NADP(3-) | endoplasmic reticulum | 1.14.13.-, 1.14.14.1 | CYP2C8 or CYP3A4 or CYP3A5 | 12036392, 14531725, 15998357, 16388406, 18720283, 25345908, 9804052
2HATVACIDGLUChr: glucuronidation of 2-hydroxy-atorvastatin-acid in hepatocytes | 2-hydroxy-atorvastatin-acid / ortho-hydroxy-atorvastatin acid + UDP-alpha-D-glucuronate(3-) → 2-hydroxy-atorvastatin-acyl-glucuronide + UDP(3-) | endoplasmic reticulum | 2.4.1.17 | UGT1A3 or UGT1A4 | 16258024, 17470524, 25345908
2HATVACIDGLUCitr | 2-hydroxy-atorvastatin-acyl-glucuronide [endoplasmic reticulum] ⇌ 2-hydroxy-atorvastatin-acyl-glucuronide [cytoplasm] | several | - | - | 25345908
2HATVACIDGLUCteb: efflux of 2-hydroxy-atorvastatin-acyl-glucuronide into bile | 2-hydroxy-atorvastatin-acyl-glucuronide [cytoplasm] + ATP(4-) [cytoplasm] + H2O [cytoplasm] → 2-hydroxy-atorvastatin-acyl-glucuronide [extracellular space] + ADP(3-) [cytoplasm] + H+ [cytoplasm] + phosphate [cytoplasm] | several | - | ABCB1 or ABCC2 | 16258024, 17470524, 25345908
r1135: hydroxysteroid (17-beta) dehydrogenase 7  Biosynthesis of steroids EC:1.1.1.270 | H+ + 3-dehydro-4-methylzymosterol + NADPH(4-) ⇌ 4alpha-methylzymosterol + NADP(3-) | endoplasmic reticulum | 1.1.1.270 | HSD17B7 | 10544267, 12732193, 12829805
r1325: Virtual reaction/potential definition | NADPH(4-) + H+ ⇌ NADP(3-) + 2 NADPH-redox-potential | endoplasmic reticulum | - | - | 17466261
4HATVACIDOXDhc: oxidation of atorvastatin acid to 4-hydroxy-atorvastatin-acid in hepatocytes | atorvastatin-acid + H+ + NADPH(4-) + dioxygen → 4-hydroxy-atorvastatin-acid / para-hydroxy-atorvastatin acid + H2O + NADP(3-) | endoplasmic reticulum | 1.14.13.-, 1.14.14.1 | CYP2C8 or CYP3A4 or CYP3A5 | 12036392, 14531725, 15998357, 16388406, 18720283, 25345908, 9804052
ATVACYLGLUChc: glucuronidation of atorvastatin to atorvastatin acyl glucuronide (G2) in hepatocytes | atorvastatin-acid + UDP-alpha-D-glucuronate(3-) → atorvastatin-acyl-glucuronide / G2 + UDP(3-) | endoplasmic reticulum | 2.4.1.17 | UGT1A1 or UGT1A3 or UGT1A4 or UGT1A8 or UGT2B7 | 17470524, 25345908
ATVLACh2r: spontaneous conversion of glucuronide (G2) to lactone form of atorvastatin | atorvastatin-acyl-glucuronide / G2 → atorvastatin-lactone + D-glucuronate | endoplasmic reticulum | - | - | 17470524, 25345908
2HATVLACOXDhc: oxidation of atorvastatin lactone to 2-hydroxy-atorvastatin-lactone in hepatocytes | atorvastatin-lactone + H+ + NADPH(4-) + dioxygen → 2-hydroxy-atorvastatin-lactone / ortho-hydroxy-atorvastatin lactone + H2O + NADP(3-) | endoplasmic reticulum | 1.14.13.-, 1.14.14.1 | CYP3A4 or CYP3A5 | 12036392, 14531725, 15998357, 16388406, 18720283, 25345908, 9804052
2HATVLACGLUChr: glucuronidation of 2-hydroxy-atorvastatin-lactone in hepatocytes | 2-hydroxy-atorvastatin-lactone / ortho-hydroxy-atorvastatin lactone + UDP-alpha-D-glucuronate(3-) → 2-hydroxy-atorvastatin-lactone-glucuronide + H+ + UDP(3-) | endoplasmic reticulum | 2.4.1.17 | UGT1A3 or UGT1A4 | 16258024, 17470524, 25345908
2HATVLACGLUCitr | 2-hydroxy-atorvastatin-lactone-glucuronide [endoplasmic reticulum] ⇌ 2-hydroxy-atorvastatin-lactone-glucuronide [cytoplasm] | several | - | - | 25345908
2HATVLACGLUCteb: efflux of 2-hydroxy-atorvastatin-lactone-glucuronide into bile | 2-hydroxy-atorvastatin-lactone-glucuronide [cytoplasm] + ATP(4-) [cytoplasm] + H2O [cytoplasm] → 2-hydroxy-atorvastatin-lactone-glucuronide [extracellular space] + ADP(3-) [cytoplasm] + H+ [cytoplasm] + phosphate [cytoplasm] | several | - | ABCB1 or ABCC2 | 16258024, 17470524, 25345908
4HATVLACOXDhc: oxidation of atorvastatin lactone to 4-hydroxy-atorvastatin-lactone in hepatocytes | atorvastatin-lactone + H+ + NADPH(4-) + dioxygen → 4-hydroxy-atorvastatin-lactone / para-hydroxy-atorvastatin lactone + H2O + NADP(3-) | endoplasmic reticulum | 1.14.13.-, 1.14.14.1 | CYP3A4 or CYP3A5 | 12036392, 14531725, 15998357, 16388406, 18720283, 25345908, 9804052
ATVLACGLCURhc: glucuronidation of atorvastatin lactone to atorvastain lactone ether glucuronide (G3) in hepatocytes | atorvastatin-lactone + UDP-alpha-D-glucuronate(3-) → atorvastatin-lactone-ether-glucuronide / G3 + H+ + UDP(3-) | endoplasmic reticulum | 2.4.1.17 | UGT1A1 or UGT1A3 or UGT1A4 or UGT1A8 or UGT2B7 | 17470524, 25345908
ATVLAChr: spontaneous conversion of atorvastain lactone ether glucuronide (G3) to atorvastatin-lactone in hepatocytes | atorvastatin-lactone-ether-glucuronide / G3 + H2O → atorvastatin-lactone + D-glucuronate | endoplasmic reticulum | - | - | 17470524, 25345908
ATVLACitr | atorvastatin-lactone [cytoplasm] ⇌ atorvastatin-lactone [endoplasmic reticulum] | several | - | - | 25345908
ATVETHGLUChc: glucuronidation of atorvastatin to atorvastatin ether glucuronide (G1) in hepatocytes | atorvastatin-acid + 2 UDP-alpha-D-glucuronate(3-) → atorvastatin-ether-glucuronide -G1 + 2 H+ + 2 UDP(3-) | endoplasmic reticulum | 2.4.1.17 | UGT1A3 or UGT1A4 or UGT1A9 | 17470524, 25345908
ATVACIDhr: spontaneous conversion of atorvastatin ether glucuronide (G1) to atorvastatin-acid | atorvastatin-ether-glucuronide -G1 + 2 H2O → atorvastatin-acid + 2 D-glucuronate | endoplasmic reticulum | - | - | 17470524, 25345908
ATVLACThc: uptake of atorvastatin-lactone into hepatocytes | atorvastatin-lactone [extracellular space] + hydrogencarbonate [cytoplasm] ⇌ atorvastatin-lactone [cytoplasm] + hydrogencarbonate [extracellular space] | several | - | SLCO1B1 or SLCO2B1 | 21942630, 25345908
ATVLACtdhc: passive diffusion of atorvastatin lactone into hepatocytes | atorvastatin-lactone [extracellular space] ⇌ atorvastatin-lactone [cytoplasm] | several | - | - | 14531725, 21710988, 25345908
ATVLACtu: efflux of atorvastatin lactone by P-gp from the enterocytes into lumen | ATP(4-) [cytoplasm] + atorvastatin-lactone [cytoplasm] + H2O [cytoplasm] → ADP(3-) [cytoplasm] + atorvastatin-lactone [extracellular space] + H+ [cytoplasm] + phosphate [cytoplasm] | several | 3.6.3.44 | ABCB1 | 15616150, 25345908
CRVSthc: cerivastatin uptake by hepatocytes | cerivastatin [extracellular space] + hydrogencarbonate [cytoplasm] ⇌ cerivastatin [cytoplasm] + hydrogencarbonate [extracellular space] | several | - | SLCO1B1 | 20516252, 25345908
CRVSATPtu: efflux of cerivastatin by P-gp or BCRP from the enterocytes into lumen | ATP(4-) [cytoplasm] + cerivastatin [cytoplasm] + H2O [cytoplasm] → ADP(3-) [cytoplasm] + cerivastatin [extracellular space] + H+ [cytoplasm] + phosphate [cytoplasm] | several | 3.6.3.44 | ABCB1 or ABCG2 | 20103563, 25345908
CRVSATPthc: cerivastatin uptake by hepatocytes by active transport | ATP(4-) [cytoplasm] + cerivastatin [extracellular space] + H2O [cytoplasm] → ADP(3-) [cytoplasm] + cerivastatin [cytoplasm] + H+ [cytoplasm] + phosphate [cytoplasm] | several | - | - | 10976657, 25345908
CRVStu: cerivastatin uptake by enterocytes | cerivastatin [extracellular space] ⇌ cerivastatin [cytoplasm] | several | - | - | 10976657, 25345908
CRVSitr | cerivastatin [cytoplasm] ⇌ cerivastatin [endoplasmic reticulum] | several | - | - | 25345908
CRVSM1hc: demethylation of cerivastatin to M1 in hepatocytes | S-adenosyl-L-homocysteine + cerivastatin + 2 H+ + NADPH(4-) + dioxygen → S-adenosyl-L-methionine + cerivastatin-M1 + hydrogen peroxide + NADP(3-) | endoplasmic reticulum | 1.14.13.-, 1.14.14.1 | CYP2C8 or CYP3A4 | 10976657, 11129127, 12433802, 20739906, 25345908, 9172950, 9804052
CRVSM22hc: spontaneous conversion of glucuronide to cerivastatin-M22 in hepatocytes | S-adenosyl-L-methionine + cerivastatin-M1-glucuronide → S-adenosyl-L-homocysteine + cerivastatin-M22 + D-glucuronate + H+ | endoplasmic reticulum | - | - | 11950779, 15801541, 25345908, 9172950
1331TAALThr: demethylation of 13-O-desmethyl-tacrolimus to 13,31-O-Didesmethyl-tacrolimus in hepatocytes | 13-O-desmethyl tacrolimus, 13-DMT or M-I + S-adenosyl-L-homocysteine + H+ → 13,31-O-Didesmethyl-tacrolimus + S-adenosyl-L-methionine | endoplasmic reticulum | - | - | 12190331, 17965516, 25345908, 7536652
13HTACRitr | 13,31-O-Didesmethyl-tacrolimus [endoplasmic reticulum] ⇌ 13,31-O-Didesmethyl-tacrolimus [cytoplasm] | several | - | - | 25345908
1331TACRteb: efflux of 13,31-O-Didesmethyl-tacrolimus into bile | 13,31-O-Didesmethyl-tacrolimus [cytoplasm] + ATP(4-) [cytoplasm] + H2O [cytoplasm] → 13,31-O-Didesmethyl-tacrolimus [extracellular space] + ADP(3-) [cytoplasm] + H+ [cytoplasm] + phosphate [cytoplasm] | several | - | - | 10348790, 12190331, 17965516, 25345908, 7534100
1331TACRtev: exit of 13,31-O-Didesmethyl-tacrolimus into hepatic vein | 13,31-O-Didesmethyl-tacrolimus [cytoplasm] → 13,31-O-Didesmethyl-tacrolimus [extracellular space] | several | - | - | 10348790, 12190331, 17965516, 25345908, 7534100
CRVSM31hc: spontaneous conversion of glucuronide to cerivastatin-M31 in hepatocytes | S-adenosyl-L-methionine + cerivastatin-M23-glucuronide → S-adenosyl-L-homocysteine + cerivastatin-M31 + D-glucuronate + H+ | endoplasmic reticulum | - | - | 11950779, 15801541, 25345908, 9172950
1331TACRhr: demethylation of 31-O-desmethyl-tacrolimus to 13,31-O-Didesmethyl-tacrolimus in hepatocytes | 31-DMT or M-II, 31-O-desmethyl tacrolimus + S-adenosyl-L-homocysteine + H+ → 13,31-O-Didesmethyl-tacrolimus + S-adenosyl-L-methionine | endoplasmic reticulum | - | - | 12190331, 17965516, 25345908, 7536652
13DMThr: demthylation of tacrolimus to 13-O-desmethyl tacrolimus in hepatocytes | S-adenosyl-L-homocysteine + H+ + Tacrolimus → 13-O-desmethyl tacrolimus, 13-DMT or M-I + S-adenosyl-L-methionine | endoplasmic reticulum | - | - | 12190331, 1382896, 16501005, 25345908, 7536652
1513DTACRhr: demthylation of 13-O-desmethyl tacrolimus to 13,15-O-didesmethyl tacrolimus in hepatocytes | 13-O-desmethyl tacrolimus, 13-DMT or M-I + S-adenosyl-L-homocysteine + H+ → 13,15-O-didesmethyl tacrolimus + S-adenosyl-L-methionine | endoplasmic reticulum | - | - | 12190331, 1382896, 16501005, 25345908, 7536652
1513TACRitr | 13,15-O-didesmethyl tacrolimus [endoplasmic reticulum] ⇌ 13,15-O-didesmethyl tacrolimus [cytoplasm] | several | - | - | 25345908
1513TACRtu: efflux of 13,15-O-didesmethyl tacrolimus into intestinal lumen by ABC transporter | 13,15-O-didesmethyl tacrolimus [cytoplasm] + ATP(4-) [cytoplasm] + H2O [cytoplasm] → 13,15-O-didesmethyl tacrolimus [extracellular space] + ADP(3-) [cytoplasm] + H+ [cytoplasm] + phosphate [cytoplasm] | several | - | - | 12190331, 25345908
1513TACRtep: exit of 13,15-O-didesmethyl tacrolimus into portal blood | 13,15-O-didesmethyl tacrolimus [cytoplasm] ⇌ 13,15-O-didesmethyl tacrolimus [extracellular space] | several | - | - | 12676880, 25345908, 8732283
13DMTitr | 13-O-desmethyl tacrolimus, 13-DMT or M-I [endoplasmic reticulum] ⇌ 13-O-desmethyl tacrolimus, 13-DMT or M-I [cytoplasm] | several | - | - | 25345908
13DMTtu: efflux of 13-O-desmethyl tacrolimus into intestinal lumen by ABC transporter | 13-O-desmethyl tacrolimus, 13-DMT or M-I [cytoplasm] + ATP(4-) [cytoplasm] + H2O [cytoplasm] → 13-O-desmethyl tacrolimus, 13-DMT or M-I [extracellular space] + ADP(3-) [cytoplasm] + H+ [cytoplasm] + phosphate [cytoplasm] | several | - | - | 12190331, 25345908
13DMTtep: exit of 13-O-desmethyl tacrolimus into portal blood | 13-O-desmethyl tacrolimus, 13-DMT or M-I [cytoplasm] ⇌ 13-O-desmethyl tacrolimus, 13-DMT or M-I [extracellular space] | several | - | - | 12676880, 25345908, 8732283
1513DTALThr: demthylation of 15-O-desmethyl tacrolimus to 13,15-O-didesmethyl tacrolimus in hepatocytes | 15-DMT or M-III, 15-O-desmethyl tacrolimus + S-adenosyl-L-homocysteine + H+ → 13,15-O-didesmethyl tacrolimus + S-adenosyl-L-methionine | endoplasmic reticulum | - | - | 12190331, 17965516, 25345908, 7536652
1531TACRhr: demethylation of 15-O-desmethyl tacrolimus to 15, 31-O-Didesmethyl-tacrolimus in hepatocytes | 15-DMT or M-III, 15-O-desmethyl tacrolimus + S-adenosyl-L-homocysteine + H+ → 15, 31-O-Didesmethyl-tacrolimus + S-adenosyl-L-methionine | endoplasmic reticulum | - | - | 12190331, 17965516, 25345908, 7536652
1531TACRitr | 15, 31-O-Didesmethyl-tacrolimus [endoplasmic reticulum] ⇌ 15, 31-O-Didesmethyl-tacrolimus [cytoplasm] | several | - | - | 25345908
1531TACRteb: efflux of 15, 31-O-Didesmethyl-tacrolimus into bile | 15, 31-O-Didesmethyl-tacrolimus [cytoplasm] + ATP(4-) [cytoplasm] + H2O [cytoplasm] → 15, 31-O-Didesmethyl-tacrolimus [extracellular space] + ADP(3-) [cytoplasm] + H+ [cytoplasm] + phosphate [cytoplasm] | several | - | - | 10348790, 12190331, 17965516, 25345908, 7534100
1531TACRtev: exit of 15, 31-O-Didesmethyl-tacrolimus into hepatic vein | 15, 31-O-Didesmethyl-tacrolimus [cytoplasm] → 15, 31-O-Didesmethyl-tacrolimus [extracellular space] | several | - | - | 10348790, 12190331, 17965516, 25345908, 7534100
1531TALThr: demethylation of 31-O-desmethyl tacrolimus to 15, 31-O-Didesmethyl-tacrolimus in hepatocytes | 31-DMT or M-II, 31-O-desmethyl tacrolimus + S-adenosyl-L-homocysteine + H+ → 15, 31-O-Didesmethyl-tacrolimus + S-adenosyl-L-methionine | endoplasmic reticulum | - | - | 12190331, 17965516, 25345908, 7536652
15DMThr: demethylation of tacrolimus to 15-O-desmethyl tacrolimus in hepatocytes | S-adenosyl-L-homocysteine + H+ + Tacrolimus → 15-DMT or M-III, 15-O-desmethyl tacrolimus + S-adenosyl-L-methionine | endoplasmic reticulum | - | - | 12190331, 1382896, 16501005, 25345908, 7536652
15DMTitr | 15-DMT or M-III, 15-O-desmethyl tacrolimus [endoplasmic reticulum] ⇌ 15-DMT or M-III, 15-O-desmethyl tacrolimus [cytoplasm] | several | - | - | 25345908
15DMTtu: efflux of 15-O-desmethyl tacrolimus into intestinal lumen by ABC transporter | 15-DMT or M-III, 15-O-desmethyl tacrolimus [cytoplasm] + ATP(4-) [cytoplasm] + H2O [cytoplasm] → 15-DMT or M-III, 15-O-desmethyl tacrolimus [extracellular space] + ADP(3-) [cytoplasm] + H+ [cytoplasm] + phosphate [cytoplasm] | several | - | - | 12190331, 25345908
15DMTtep: exit of 15-O-desmethyl tacrolimus into portal blood | 15-DMT or M-III, 15-O-desmethyl tacrolimus [cytoplasm] ⇌ 15-DMT or M-III, 15-O-desmethyl tacrolimus [extracellular space] | several | - | - | 12676880, 25345908, 8732283
31DMThr: demethylation of tacrolimus to 31-O-desmethyl tacrolimus in hepatocytes | S-adenosyl-L-homocysteine + H+ + Tacrolimus → 31-DMT or M-II, 31-O-desmethyl tacrolimus + S-adenosyl-L-methionine | endoplasmic reticulum | - | - | 12190331, 1382896, 16501005, 25345908, 7536652
31DMTitr | 31-DMT or M-II, 31-O-desmethyl tacrolimus [endoplasmic reticulum] ⇌ 31-DMT or M-II, 31-O-desmethyl tacrolimus [cytoplasm] | several | - | - | 25345908
31DMTtu: efflux of 31-O-desmethyl tacrolimus into intestinal lumen by ABC transporter | 31-DMT or M-II, 31-O-desmethyl tacrolimus [cytoplasm] + ATP(4-) [cytoplasm] + H2O [cytoplasm] → 31-DMT or M-II, 31-O-desmethyl tacrolimus [extracellular space] + ADP(3-) [cytoplasm] + H+ [cytoplasm] + phosphate [cytoplasm] | several | - | - | 12190331, 25345908
31DMTtep: exit of 31-O-desmethyl tacrolimus into portal blood | 31-DMT or M-II, 31-O-desmethyl tacrolimus [cytoplasm] ⇌ 31-DMT or M-II, 31-O-desmethyl tacrolimus [extracellular space] | several | - | - | 12676880, 25345908, 8732283
CRVS23M24hc: demethylation of cerivastatin-M23 to M24 in hepatocytes | S-adenosyl-L-homocysteine + cerivastatin-M23 + 2 H+ + NADPH(4-) + dioxygen → S-adenosyl-L-methionine + cerivastatin-M24 + hydrogen peroxide + NADP(3-) | endoplasmic reticulum | 1.14.13.-, 1.14.14.1 | CYP2C8 or CYP3A4 | 10976657, 11129127, 12433802, 20739906, 25345908, 9172950, 9804052
CRVSM24itr | cerivastatin-M24 [endoplasmic reticulum] ⇌ cerivastatin-M24 [cytoplasm] | several | - | - | 25345908
CRVSM24teb: efflux of cerivastatin-M24 into bile | ATP(4-) [cytoplasm] + cerivastatin-M24 [cytoplasm] + H2O [cytoplasm] → ADP(3-) [cytoplasm] + cerivastatin-M24 [extracellular space] + H+ [cytoplasm] + phosphate [cytoplasm] | several | - | ABCG2 | 25345908
CRVSM24tev: exit of cerivastatin-M24 into hepatic vein | cerivastatin-M24 [cytoplasm] ⇌ cerivastatin-M24 [extracellular space] | several | - | - | 10976657, 25345908
DESFVShc: oxidation of fluvastatin to N-desisopropyl-fluvastatin in hepatocytes | 3 S-adenosyl-L-homocysteine + fluvastatin + 4 H+ + NADPH(4-) + dioxygen → 3 S-adenosyl-L-methionine + N-desisopropyl-fluvastatin + hydrogen peroxide + NADP(3-) | endoplasmic reticulum | 1.14.13.- | CYP2C9 | 10064574, 11368292, 25345908, 8104114, 9804052
DESFVSitr | N-desisopropyl-fluvastatin [cytoplasm] ⇌ N-desisopropyl-fluvastatin [endoplasmic reticulum] | several | - | - | 25345908
EPOXTAChr: formation of epoxy derivative of tacrolimus in hepatocytes | 3 S-adenosyl-L-homocysteine + 3 H+ + dioxygen + Tacrolimus → 3 S-adenosyl-L-methionine + 31-O-Desmethyl,19-Hydroxy,37, 39-Epoxy-tacrolimus | endoplasmic reticulum | - | - | 12190331, 16501005, 17965516, 25345908, 7536652
EPOXTACitr | 31-O-Desmethyl,19-Hydroxy,37, 39-Epoxy-tacrolimus [cytoplasm] ⇌ 31-O-Desmethyl,19-Hydroxy,37, 39-Epoxy-tacrolimus [endoplasmic reticulum] | several | - | - | 25345908
GLC3MEACPhr: glucuronidation of 3-methoxy-acetaminophen in hepatocytes | 3-methoxy-acetaminophen + S-adenosyl-L-homocysteine + UDP-alpha-D-glucuronate(3-) → S-adenosyl-L-methionine + glucuronide-conjugate of 3-methoxy-acetaminophen + UDP(3-) | endoplasmic reticulum | 2.4.1.17 | UGT1A1 or UGT1A6 or UGT1A9 | 1026559, 11215692, 25345908